Defective transport of neurotransmitters by SLC6A19 causes Hartnup disorder (HND)

Organism: Homo sapiens
Source: Reactome R-HSA-5619044

SLC6A19 encodes the sodium-dependent neutral amino acid transporter B(0)AT1 and mediates the uptake of neutral amino acids across the plasma membrane accompanied by uptake of a sodium ion. The protein is abundantly expressed in the small intestine and kidney (Broer & Gether 2012, Schweikhard & Ziegler 2012). Defects in SLC6A19 can cause Hartnup disorder (HND; MIM:234500), an autosomal recessive abnormality of renal and gastrointestinal neutral amino acid transport characterised by increased urinary and intestinal excretion of neutral amino acids. Symptoms include transient manifestations of rashes, cerebellar ataxia and psychotic behaviour (Broer 2009, Cheon et al. 2010). Some mutations in SLC6A19 are thought to contribute to the phenotypes iminoglycinuria (IG; MIM:242600) and hyperglycinuria (HG; MIM:138500) (Broer et al. 2008).
Evidence (PubMed): 22519513, 23177982, 19033659, 20399395, 19472175

Parent pathway: SLC transporter disorders

Steps:

Step 1: Defective SLC6A19 does not cotransport neutral amino acids, Na+ from extracellular region to cytosol
Failed reaction: it does not take place, and no products form. Normal inputs: Na+ + ligands of SLC6A19
Takes place in: extracellular region
Defective catalyst: SLC6A19 mutants [plasma membrane], lacking its normal amino acid transmembrane transporter activity
SLC6A19 encodes the sodium-dependent neutral amino acid transporter B(0)AT1 and mediates the uptake of neutral amino acids across the plasma membrane accompanied by uptake of a sodium ion. The protein is abundantly expressed in the small intestine and kidney. Defects in SLC6A19 can cause Hartnup disorder (HND; MIM:234500), an autosomal recessive abnormality of renal and gastrointestinal neutral amino acid transport characterised by increased urinary and intestinal excretion of neutral amino acids. Symptoms include transient manifestations of rashes, cerebellar ataxia and psychotic behaviour. Mutations causing HND include D173N, R240*, V295Afs*57, S303L and I596Hfs*73 (Seow et al. 2004, Kleta et al. 2004, Cheon et al. 2010).
Where:
  ligands of SLC6A19 = any of Gly, L-Ala, L-Gln, L-Ile, L-Leu, L-methionine, L-Phe, L-Trp, L-Tyr, L-Val, Cys, L-Ser
  Gly = glycine zwitterion
  L-Ala = L-alanine zwitterion
  L-Gln = L-glutamine zwitterion
  L-Ile = L-isoleucine zwitterion
  L-Leu = L-leucine zwitterion
  L-methionine = L-methionine zwitterion
  L-Phe = L-phenylalanine zwitterion
  L-Trp = L-tryptophan zwitterion
  L-Tyr = L-tyrosine zwitterion
  L-Val = L-valine zwitterion
  Cys = L-cysteine zwitterion
  L-Ser = L-serine zwitterion
  SLC6A19 mutants = any of SLC6A19 D173N, SLC6A19 I596Hfs*73, SLC6A19 R240*, SLC6A19 S303L, SLC6A19 V295Afs*57
  SLC6A19 I596Hfs*73: with Replacement of residues 596 to 667 by HPWLCHLQAHQEPLPEARGPSGAGEHTVHSLHERGPEVLRRPIPRRAIHWCQGRRNQQDLWGGGRAAPACV
  SLC6A19 V295Afs*57: with Replacement of residues 295 to 350 by AQQLREGLGDCVHHQRLHIGVCGHRGLLRHWVPRHTALRRLLQHEHPDPHQRVRPA
Evidence (PubMed): 15286787, 15286788, 20399395

Members (1): SLC6A19